caffeine degradation IV (bacteria, via demethylation and oxidation)

Source: MetaCyc pathway diagram

Identifier: PWY-6632

Processes:
1. O2 + caffeine + H+ + NAD(P)H => NAD(P)+ + H2O + paraxanthine + formaldehyde
   catalysed by: methylxanthine N3-demethylase (NdmB, NdmD)
2. H+ + paraxanthine + NAD(P)H + O2 => 7-methylxanthine + H2O + formaldehyde + NAD(P)+
   catalysed by: methylxanthine N1-demethylase (NdmD, NdmA)
3. caffeine + NAD(P)H + H+ + O2 => H2O + NAD(P)+ + formaldehyde + theobromine
   catalysed by: caffeine demethylase (needs or is activated by Co2+); caffeine demethylase; methylxanthine N1-demethylase (NdmD, NdmA)
4. O2 + H+ + theobromine + NAD(P)H => formaldehyde + 7-methylxanthine + H2O + NAD(P)+
   catalysed by: methylxanthine N3-demethylase (NdmB, NdmD); theobromine demethylase (inhibited by Zn2+)
5. O2 + H+ + NAD(P)H + 7-methylxanthine => formaldehyde + H2O + NAD(P)+ + xanthine
   catalysed by: 7-methylxanthine demethylase (needs or is activated by Mg2+, Ca2+) (inhibited by Hg2+, Cu2+, Ag+, Zn2+, Fe2+, Co2+); methylxanthine N7-demethylase (NdmE, NdmD, NdmC)
6. xanthine + NAD+ + H2O <=> NADH + urate + H+
   catalysed by: XDH; xanthine dehydrogenase; XD; putative xanthine dehydrogenase (XdhB, XdhA, XdhC); xanthine oxidase; At4G34890 (inhibited by potassium cyanide, allopurinol, p-hydroxymercuribenzoate); xanthine dehydrogenase (xanthine dehydrogenase β subunit, xanthine dehydrogenase α subunit, xanthine dehydrogenase γ subunit) (needs or is activated by MoO2-molybdopterin cofactor, an iron-sulfur cluster, Se0, FAD) (inhibited by hydrogen cyanide); xanthine oxidoreductase
7. O2 + H2O + xanthine => urate + hydrogen peroxide
   catalysed by: xanthine oxidase; xanthine oxidoreductase (needs or is activated by FAD, MoO2-molybdopterin cofactor, a [2Fe-2S] iron-sulfur cluster) (inhibited by allopurinol); xanthine oxidase (xanthine oxidase 61.8 kDa subunit, xanthine oxidase 65.6 kDa subunit, xanthine oxidase 71 kDa subunit)
8. 7-methylxanthine + H2O + O2 => hydrogen peroxide + 7-methylurate
   catalysed by: xanthine oxidase (xanthine oxidase 61.8 kDa subunit, xanthine oxidase 65.6 kDa subunit, xanthine oxidase 71 kDa subunit)
9. theobromine + O2 + H2O => 3,7-dimethylurate + hydrogen peroxide
   catalysed by: xanthine oxidase (xanthine oxidase 61.8 kDa subunit, xanthine oxidase 65.6 kDa subunit, xanthine oxidase 71 kDa subunit)
10. H2O + paraxanthine + O2 => 1,7-dimethylurate + hydrogen peroxide
   catalysed by: xanthine oxidase (xanthine oxidase 61.8 kDa subunit, xanthine oxidase 65.6 kDa subunit, xanthine oxidase 71 kDa subunit)
